Model for how SUMOylation of ZTF-8 regulates its germline functions
New Insights into the Post-Translational Regulation of DNA Damage Response and Double-Strand Break Repair in Caenorhabditis elegans. Hyun-Min Kim, et al. Genetics. 2015 Jun;200(2):495-504. PMC4492375, F5

Model for how SUMOylation of ZTF-8 regulates its germline functions. In wild-type animals, we propose that SUMOylation (blue circle) of ZTF-8 is required for meiotic DSBR as well as for the proper localization of the 9-1-1 complex, which results in DNA damage checkpoint activation (left). An interaction with a yet unknown SUMOylated protein(s) (gray oval with blue circle), perhaps via a SIM (SUMO interaction motif) at ZTF-8, could explain how the non-SUMOylatable ZTF-8 is still localized properly; however, it does lead to inefficient DSBR and DDR activation due to lack of interactions between ZTF-8 and the 9-1-1 complex (middle). A defective SUMOylation pathway may hinder the proper localization of ZTF-8 due to the absence of SUMOylation in another protein (gray oval), and this leads to impaired DSBR and DDR (right).

Automatic matches of the figure's words to Caenorhabditis elegans gene names (unchecked): ztf-8, mrt-2, hus-1, cep-1, hpr-9
